Curated lipid reactions of one Homo sapiens enzyme (SwissLipids):

1. H2O + sphinganine 1-phosphate => octadecasphinganine + phosphate (RHEA:27515)
2. H2O + sphing-4-enine 1-phosphate => phosphate + sphing-4-enine (RHEA:27519)
3. H2O + sphinga-4E,14Z-dienine-1-phosphate => phosphate + sphinga-4E,14Z-dienine (RHEA:63949)
4. 4-hydroxysphinganine 1-phosphate + H2O => 4-hydroxysphinganine + phosphate (RHEA:33068)

Together, these records describe SGPP2 (Sphingosine-1-phosphate phosphatase 2, Q8IWX5), Homo sapiens.